# asialoglycoprotein receptor 2
KEGG ortholog K10064
Symbol: ASGR2

[Pathways]
Thyroid hormone synthesis (map04918)

[Functional classification]
KEGG Orthology (KO) > Brite Hierarchies > Protein families: signaling and cellular processes > Lectins
Lectins > C-Type lectins > Group 2: Type II membrane receptors (Asialoglycprotien and DC receptors) > Asialoglycoprotein receptor (ASGR) subgroup

[Genes in model organisms]
Homo sapiens (human): ASGR2
Mus musculus (house mouse): Asgr2
Rattus norvegicus (rat): Asgr2
Danio rerio (zebrafish): illr4

[References]
Weigel PH and Yik JH. Glycans as endocytosis signals: the cases of the asialoglycoprotein and hyaluronan/chondroitin sulfate receptors. Biochim Biophys Acta 1572:341-63 (2002) PMID:12223279
